Pathway figure: Fission Yeast Rho1p-GEFs: From Polarity and Cell Wall Synthesis to Genome Stability
Paper: Fission Yeast Rho1p-GEFs: From Polarity and Cell Wall Synthesis to Genome Stability. Patricia García, et al. Int J Mol Sci. 2022 Nov;23(22):13888. PMC9697909, F4

Caption: The various functions of Rho1p in the life cycle of fission yeast. (A) Rgf1p-dependent Rho1p activity participates in the activation of bipolar actin and bipolar growth during NETO. (B) Rgf1p induction of Rho1p activity is required to maintain cell homeostasis in response to cell wall damage and osmotic shock signalling through CIP. (C) Rgf1p and Rho1p participate in a checkpoint pathway that controls actomyosin ring constriction in response to cell wall damage. (D) Rgf1p and Rho1p activity positively controls the repair function that confers resistance against the anti-cancer drug Phleomycin, which induces double-strand breaks in the DNA. (E) Rgf3p induction of Rho1p activity during cytokinesis promotes cell wall remodelling, which is essential to achieve cell separation. (F) Rgf2p-specific Rho1p activity plays an essential function in the synthesis of the β–glucan layer necessary to achieve spore maturation.
